Receptor: CD3D
Organism: Homo sapiens
Protein name: T-cell surface glycoprotein CD3 delta chain

Ligands in cell-cell communication lists:
- HLA-B (HLA class I histocompatibility antigen, B alpha chain): listed by CellTalkDB, LIANA consensus, LRdb, OmniPath ligrecextra, Ramilowski 2015, iTALK; putative; PMID 32196115
- B2M (Beta-2-microglobulin): listed by CellTalkDB, LRdb, OmniPath ligrecextra, Ramilowski 2015, iTALK; putative; PMID 32196115
- HLA-A (HLA class I histocompatibility antigen, A alpha chain): listed by CellTalkDB, LRdb, OmniPath ligrecextra, Ramilowski 2015, iTALK; putative; PMID 32196115
- HLA-C (HLA class I histocompatibility antigen, C alpha chain): listed by CellTalkDB, LRdb, OmniPath ligrecextra, Ramilowski 2015, iTALK; putative; PMID 31848223
- AVP (Vasopressin-neurophysin 2-copeptin): listed by NicheNet v1; predicted
- CDHR2 (Cadherin-related family member 2): listed by NicheNet v2
- EGF (Pro-epidermal growth factor): listed by NicheNet v1; predicted
- WNT5A (Protein Wnt-5a): listed by NicheNet v1; predicted